Text mining of the figure suggests these Homo sapiens genes: SMAD2, SMAD3, MMP9, ETS1, EGF, EGFR, DSG2, CDH1

Caption: (A) TGFβ post-transcriptionally regulates MMP9 through SMAD2/3 and MLCK to promote EMT. Transcriptional regulation of MMP9 by TGFβ is mediated through the Snail/Ets1 and MEK1/2-ERK1/2-Slug pathways. (B) EGF activates Erk1/2 and AKT pathways to promote EMT. EGF activates the EGFR to increase MMP9 resulting in degradation of E-Cadherin into sE-Cadherin. Also, the EGF/EGFR signaling pathway regulates the degradation of desmosomes.
Paper: Epithelial to Mesenchymal Transition in Head and Neck Squamous Cell Carcinoma. Ashley Smith, et al. Oral Oncol. ;49(4):287-292. PMC3586749, F4
Pathway figure: Epithelial to Mesenchymal Transition in Head and Neck Squamous Cell Carcinoma
